Organism: Homo sapiens

Regulation collected from pathway and interaction resources:
CEBPA (CCAAT/enhancer-binding protein alpha) induces transcription of [this gene product] [TransmiR; PMID 26404754]
HOXA10 (Homeobox protein Hox-A10) induces transcription of [this gene product] [TransmiR; PMID 24736844]
MYC (Myc proto-oncogene protein) represses transcription of [this gene product] [TransmiR; PMID 21059911]
NFKB1 (Nuclear factor NF-kappa-B p105 subunit) induces transcription of [this gene product] [TransmiR; PMID 26080425]
RELA (Transcription factor p65) induces transcription of [this gene product] [TransmiR; PMID 25757558]
TP53 (Cellular tumor antigen p53) represses transcription of [this gene product] [TransmiR; PMID 25757558]
ZEB1 (Zinc finger E-box-binding homeobox 1) induces transcription of [this gene product] [TransmiR; PMID 24586203]

Target: hsa-miR-100*
Identifier: MIMAT0004512